Regulator: PTGER2
Type: protein
Organism: Homo sapiens
Identifier: P43116
Protein name: Prostaglandin E2 receptor EP2 subtype

Targets:
- PTGER2 up-regulates EGFR (indirect). PMID 17251915
- PTGER2 up-regulates the activity of GNA12 by binding. PMID 35302493
- PTGER2 up-regulates the activity of GNA15 by binding. PMID 37742189, PMID 35302493
- PTGER2 up-regulates the activity of GNAL by binding. PMID 31160049
- PTGER2 up-regulates the activity of GNAS by binding. PMID 31160049, PMID 37742189, PMID 35302493
- PTGER2 up-regulates GNAS by binding. PMID 16293724
- PTGER2 up-regulates the activity of GNAZ by binding. PMID 35302493
- PTGER2 up-regulates the quantity of CCR7 by post transcriptional regulation. PMID 18319253